Adenosine-Metabolizing Enzymes, Adenosine Kinase and Adenosine Deaminase, in Cancer
Adenosine-Metabolizing Enzymes, Adenosine Kinase and Adenosine Deaminase, in Cancer. Galina Zhulai, et al. Biomolecules. 2022 Mar;12(3):418. PMC8946555, F1

Adenosine metabolism. The canonical pathway of adenosine synthesis involves the hydrolysis of ATP to AMP by ecto-nucleoside triphosphate diphosphohydrolase (NTPDase1, CD39) and the hydrolysis of AMP by ecto-5′-nucleotidase (5′NT, CD73). The non-canonical pathway involves the use of NAD+ as a substrate by CD38 or CD157 to generate ADP-ribose (ADPR) directly or through its cyclic form (cADPR). ADPR is then processed to AMP by CD203a (Ectonucleotide Pyrophosphatase/Phosphodiesterase 1). Extracellular adenosine can bind to its receptors or be metabolized to inosine by ecto-adenosine deaminase (ecto-ADA). Adenosine is transported into and out of the cell by concentrative or equilibrative nucleoside transporters (NTs). Intracellular adenosine synthesis is controlled by the balance of the activity of enzymes: adenosine kinase (ADK), cytoplasmic 5′nucleotidase (Cyto-5′NT), adenosine deaminase (ADA). Adenosine is generated as an end product in the transmethylation reaction: transmethylation reactions include the transfer of methyl groups from S-adenosylmethionine (SAM) to a wide range of acceptors. The resulting product, S-adenosylhomocysteine (SAH), is then cleaved by SAH hydrolase (SAHH) into adenosine and homocysteine.

Text mining of the figure suggests these Homo sapiens genes: ADK, NTS, ADA, CD38
Text mining of the figure suggests these Mus musculus genes: Adk, Nts, Ada, Cd38
